iEC55989_1330: Transport, Outer Membrane
Organism: Escherichia coli 55989
47 reactions and 24 genes.

- 1,4-alpha-D-glucan [extracellular space] -> 1,4-alpha-D-glucan [periplasm]. 1,4-alpha-D-glucan transport via diffusion (extracellular to periplasm) irreversible (EC 2.4.1.161), encoded by lamB [EC55989_4527]. MetaNetX MNXR94694.
- N-Acetylneuraminate [extracellular space] <-> N-Acetylneuraminate [periplasm]. N-acetylneuraminate transport via diffusion (extracellular to periplasm), encoded by ompF [EC55989_0978] or ompC [EC55989_2470]. Rhea 28994, 28993; MetaNetX MNXR95292.
- Adenosine [extracellular space] <-> Adenosine [periplasm]. Adenosine transport via diffusion (extracellular to periplasm), encoded by tsx [EC55989_0420]. MetaNetX MNXR95460.
- Adenosylcobalamin [extracellular space] + H+ [periplasm] -> Adenosylcobalamin [periplasm] + H+ [cytosol]. Adenosylcobalimin transport via ton system (extermal), encoded by btuB [EC55989_4451] and (tonB [EC55989_1350] and exbD [EC55989_3422] and exbB [EC55989_3423]). MetaNetX MNXR95472.
- Aerobactin minus Fe3 [periplasm] + H+ [periplasm] -> Aerobactin minus Fe3 [extracellular space] + H+ [cytosol]. Aerobactin secretion (to extracellular), no gene assigned. MetaNetX MNXR95929.
- Aerobactin [extracellular space] + H+ [periplasm] -> Aerobactin [periplasm] + H+ [cytosol]. Aerobactin transport via ton system (extracellular), no gene assigned. MetaNetX MNXR95930.
- Cobinamide [extracellular space] + H+ [periplasm] -> Cobinamide [periplasm] + H+ [cytosol]. Cobinamide transport via ton system (extermal), encoded by btuB [EC55989_4451] and (tonB [EC55989_1350] and exbD [EC55989_3422] and exbB [EC55989_3423]). MetaNetX MNXR96468.
- Cob(I)alamin [extracellular space] + H+ [periplasm] -> Cob(I)alamin [periplasm] + H+ [cytosol]. Cob(1)alamin transport via ton system (extermal), encoded by btuB [EC55989_4451] and (tonB [EC55989_1350] and exbD [EC55989_3422] and exbB [EC55989_3423]). MetaNetX MNXR96472.
- Chloramphenicol [periplasm] + H+ [periplasm] -> Chloramphenicol [extracellular space] + H+ [cytosol]. Chloramphenicol transport via TolC system, encoded by acrA [EC55989_0476] and acrD [EC55989_2750] and tolC [EC55989_3451]. MetaNetX MNXR96809.
- Coprogen [extracellular space] + H+ [periplasm] -> Coprogen [periplasm] + H+ [cytosol]. Coprogen transport via ton system (extracellular), encoded by fhuE [EC55989_1214] and (tonB [EC55989_1350] and exbD [EC55989_3422] and exbB [EC55989_3423]). MetaNetX MNXR96875.
- Cu+ [cytosol] + H+ [extracellular space] -> Cu+ [extracellular space] + H+ [cytosol]. Copper transport out via proton antiport, encoded by cusC [EC55989_0563] and cusF [EC55989_0564] and cusB [EC55989_0565] and cusA [EC55989_0566]. MetaNetX MNXR96953.
- Deoxyadenosine [extracellular space] <-> Deoxyadenosine [periplasm]. Deoxyadenosine transport via diffusion (extracellular to periplasm), encoded by tsx [EC55989_0420]. MetaNetX MNXR97081.
- Deoxycytidine [extracellular space] <-> Deoxycytidine [periplasm]. Deoxycytidine transport via diffusion (extracellular to periplasm), encoded by tsx [EC55989_0420]. MetaNetX MNXR97208.
- Dodecanoate (n-C12:0) [extracellular space] -> Dodecanoate (n-C12:0) [periplasm]. Fatty acid (dodecanoate) transport via facilitated irreversible diffusion (extracellular to periplasm), encoded by fadL [EC55989_2588]. MetaNetX MNXR97211.
- Doxorubicin [periplasm] + H+ [periplasm] -> Doxorubicin [extracellular space] + H+ [cytosol]. Doxorubicin transport via TolC system, encoded by acrA [EC55989_0476] and acrD [EC55989_2750] and tolC [EC55989_3451]. MetaNetX MNXR97761.
- Deoxyuridine [extracellular space] <-> Deoxyuridine [periplasm]. Deoxyuridine transport via diffusion (extracellular to periplasm), encoded by tsx [EC55989_0420]. MetaNetX MNXR97819.
- Fe(III)hydroxamate [extracellular space] + H+ [periplasm] -> Fe(III)hydroxamate [periplasm] + H+ [cytosol]. Fe(III)hydroxamine transport via ton system (extracellular), encoded by fhuA [EC55989_0144] and (tonB [EC55989_1350] and exbD [EC55989_3422] and exbB [EC55989_3423]). MetaNetX MNXR99521.
- Ferrichrome [extracellular space] + H+ [periplasm] -> Ferrichrome [periplasm] + H+ [cytosol]. Ferrichrome transport via ton system (extracellular), encoded by fhuA [EC55989_0144] and (tonB [EC55989_1350] and exbD [EC55989_3422] and exbB [EC55989_3423]). MetaNetX MNXR99537.
- Fe-enterobactin [extracellular space] + H+ [periplasm] -> Fe-enterobactin [periplasm] + H+ [cytosol]. Fe-enterobactin transport via ton system (extracellular), encoded by fepA [EC55989_0575] and (tonB [EC55989_1350] and exbD [EC55989_3422] and exbB [EC55989_3423]). MetaNetX MNXR99549.
- Fusidic acid [periplasm] + H+ [periplasm] -> Fusidic acid [extracellular space] + H+ [cytosol]. Fusidic acid transport via TolC system, encoded by acrA [EC55989_0476] and acrD [EC55989_2750] and tolC [EC55989_3451]. MetaNetX MNXR99718.
- Generic ferrioxamine-Fe-III [extracellular space] + H+ [periplasm] -> Generic ferrioxamine-Fe-III [periplasm] + H+ [cytosol]. Ferroxamine transport via ton system (extracellular), encoded by fhuA [EC55989_0144] and (tonB [EC55989_1350] and exbD [EC55989_3422] and exbB [EC55989_3423]). MetaNetX MNXR143102.
- D-Glucose [extracellular space] -> D-Glucose [periplasm]. Glucose transport via diffusion (extracellular to periplasm), encoded by lamB [EC55989_4527]. MetaNetX MNXR100188.
- Guanine [extracellular space] <-> Guanine [periplasm]. Guanine transport via diffusion (extracellular to periplasm), encoded by tsx [EC55989_0420]. MetaNetX MNXR100465.
- Fe(III)dicitrate [extracellular space] + H+ [periplasm] -> Fe(III)dicitrate [periplasm] + H+ [cytosol]. Ferric-dicitrate transport via ton system (extracellular), encoded by fecA [EC55989_4964] and (tonB [EC55989_1350] and exbD [EC55989_3422] and exbB [EC55989_3423]). MetaNetX MNXR99509.
- Ferric 2,3-dihydroxybenzoylserine [extracellular space] + H+ [periplasm] -> Ferric 2,3-dihydroxybenzoylserine [periplasm] + H+ [cytosol]. Ferric 2,3-dihydroxybenzoylserine transport via ton system (extracellular), encoded by (fiu [EC55989_0849] and (tonB [EC55989_1350] and exbD [EC55989_3422] and exbB [EC55989_3423])) or (cirA [EC55989_2407] and (tonB [EC55989_1350] and exbD [EC55989_3422] and exbB [EC55989_3423])). MetaNetX MNXR99512.
- Hexadecanoate (n-C16:0) [extracellular space] -> Hexadecanoate (n-C16:0) [periplasm]. Hexadecanoate transport via facilitated irreversible diffusion (extracellular to periplasm), encoded by fadL [EC55989_2588]. Rhea 45257, 45256; MetaNetX MNXR99101.
- Hexadecenoate (n-C16:1) [extracellular space] -> Hexadecenoate (n-C16:1) [periplasm]. Hexadecenoate transport via facilitated irreversible diffusion (extracellular to periplasm), encoded by fadL [EC55989_2588]. MetaNetX MNXR99102.
- Inosine [extracellular space] <-> Inosine [periplasm]. Inosine transport via diffusion (extracellular to periplasm), encoded by tsx [EC55989_0420]. MetaNetX MNXR100849.
- Maltohexaose [extracellular space] -> Maltohexaose [periplasm]. Maltohexaose transport via diffusion (extracellular to periplasm) irreversible, encoded by lamB [EC55989_4527]. MetaNetX MNXR101354.
- Maltopentaose [extracellular space] -> Maltopentaose [periplasm]. MaltopentaoseMaltotriose transport via diffusion (extracellular to periplasm) irreversible, encoded by lamB [EC55989_4527]. MetaNetX MNXR101356.
- Maltotriose [extracellular space] -> Maltotriose [periplasm]. Maltotriose transport via diffusion (extracellular to periplasm) irreversible, encoded by lamB [EC55989_4527]. MetaNetX MNXR101359.
- Maltotetraose [extracellular space] -> Maltotetraose [periplasm]. MaltotetraoseMaltotriose transport via diffusion (extracellular to periplasm) irreversible, encoded by lamB [EC55989_4527]. MetaNetX MNXR101361.
- Maltose [extracellular space] -> Maltose [periplasm]. MaltoseMaltotriose transport via diffusion (extracellular to periplasm) irreversible, encoded by lamB [EC55989_4527]. Rhea 33173, 33172; MetaNetX MNXR101364.
- H+ [periplasm] + Minocycline [periplasm] -> H+ [cytosol] + Minocycline [extracellular space]. Minocycline transport via TolC system, encoded by acrA [EC55989_0476] and acrD [EC55989_2750] and tolC [EC55989_3451]. MetaNetX MNXR101583.
- Myo-Inositol hexakisphosphate [extracellular space] -> Myo-Inositol hexakisphosphate [periplasm]. Myo-inositol phosphate transport via diffusion (extracellular to periplasm), no gene assigned. MetaNetX MNXR101585.
- Octadecanoate (n-C18:0) [extracellular space] -> Octadecanoate (n-C18:0) [periplasm]. Octadecanoate transport via facilitated irreversible diffusion (extracellular to periplasm), encoded by fadL [EC55989_2588]. Rhea 39807, 39808; MetaNetX MNXR99109.
- Octadecenoate (n-C18:1) [extracellular space] -> Octadecenoate (n-C18:1) [periplasm]. Octadecenoate (n-C18:1) transport via facilitated irreversible diffusion (extracellular to periplasm), encoded by fadL [EC55989_2588]. Rhea 33658, 33655; MetaNetX MNXR99110.
- Protoheme [periplasm] -> Protoheme [extracellular space]. Protoheme transport irreversible out via diffusion (periplasm to extracellular), no gene assigned. MetaNetX MNXR102625.
- Tetradecanoate (n-C14:0) [extracellular space] -> Tetradecanoate (n-C14:0) [periplasm]. Tetradecanoate transport via facilitated irreversible diffusion (extracellular to periplasm), encoded by fadL [EC55989_2588]. MetaNetX MNXR99092.
- Tetradecenoate (n-C14:1) [extracellular space] -> Tetradecenoate (n-C14:1) [periplasm]. Tetradecenoate transport via facilitated irreversible diffusion (extracellular to periplasm), encoded by fadL [EC55989_2588]. MetaNetX MNXR99096.
- H+ [periplasm] + Tetracycline [periplasm] -> H+ [cytosol] + Tetracycline [extracellular space]. Tetracycline transport via TolC system, encoded by acrA [EC55989_0476] and acrD [EC55989_2750] and tolC [EC55989_3451]. MetaNetX MNXR104977.
- Uridine [extracellular space] <-> Uridine [periplasm]. Uridine transport via diffusion (extracellular to periplasm), encoded by tsx [EC55989_0420]. MetaNetX MNXR105165.
- 4-Hydroxyphenylacetate [extracellular space] <-> 4-Hydroxyphenylacetate [periplasm]. 4-hydroxyphenylacetate transport via diffusion (extracellular to periplasm), encoded by phoE [EC55989_0265] or ompF [EC55989_0978] or ompN [EC55989_1512] or ompC [EC55989_2470]. MetaNetX MNXR95054.
- Rifampin [extracellular space] <-> Rifampin [periplasm]. Rifampin transport via diffusion (extracellular to periplasm), spontaneous (no gene). Rhea 35234, 35231; MetaNetX MNXR104014.
- H+ [periplasm] + Rifampin [periplasm] -> H+ [cytosol] + Rifampin [extracellular space]. Rifampin transport via TolC system, encoded by acrA [EC55989_0476] and acrD [EC55989_2750] and tolC [EC55989_3451]. MetaNetX MNXR104015.
- Novobiocin [extracellular space] <-> Novobiocin [periplasm]. Novobiocin transport via diffusion (extracellular to periplasm), spontaneous (no gene). Rhea 35178, 35176; MetaNetX MNXR102008.
- H+ [periplasm] + Novobiocin [periplasm] -> H+ [cytosol] + Novobiocin [extracellular space]. Novobiocin transport via TolC system, encoded by acrA [EC55989_0476] and acrD [EC55989_2750] and tolC [EC55989_3451]. MetaNetX MNXR102009.

Genes: acrA, acrD, tolC, lamB, ompF, ompC, tsx, btuB, tonB, exbD, exbB, fhuE, cusC, cusF, cusB, cusA, fadL, fhuA, fepA, fecA, fiu, cirA, phoE, ompN